Organism: Methylorubrum populi (strain ATCC BAA-705 / NCIMB 13946 / BJ001) (Methylobacterium populi)

Sub-pathway: L-homocysteine from S-adenosyl-L-homocysteine
Step 1 of 1: Adenosylhomocysteinase, gene ahcY (Mpop_4943), UniProt B1ZLX0, EC 3.13.2.1
  S-adenosyl-L-homocysteine + H2O = L-homocysteine + adenosine [RHEA:21708]
  Cofactors: NAD(+)
  Location: Cytoplasm
  Function: May play a key role in the regulation of the intracellular concentration of adenosylhomocysteine.
  Evidence for the pathway: by sequence model

Pathway: L-homocysteine biosynthesis (amino-acid biosynthesis) in Methylorubrum populi (strain ATCC BAA-705 / NCIMB 13946 / BJ001) (Methylobacterium populi).
